Ortholog: Orthobunyavirus non-structural protein NS-S
KEGG ortholog K27945
Symbol: NSs

Pathways
  Virion - Lassa virus and SFTS virus (map03273)

Functional classification
  KEGG Orthology (KO) > Brite Hierarchies > Viral protein families > Viral proteins
  Viral proteins > -ssRNA viruses > Orthobunyavirus

References
  Elliott RM. Nucleotide sequence analysis of the small (S) RNA segment of Bunyamwera virus, the prototype of the family Bunyaviridae. J Gen Virol 70 ( Pt 5):1281-5 (1989) PMID:2732714
  Thomas D et al. Inhibition of RNA polymerase II phosphorylation by a viral interferon antagonist. J Biol Chem 279:31471-7 (2004) PMID:15150262
